Organism: Escherichia coli str. K-12 substr. MG1655
Source: Abasy Atlas

Activated targets (1):
- HU: strong evidence

Regulon: hupB regulon
Regulator gene: b0440, DNA-binding protein HU-beta
